E3 ubiquitin ligase: Socs2 (suppressor of cytokine signaling 2)
Species: Mus musculus
Database: UbiBrowser, known E3 ligase substrates
Description: E3 family: Other

Substrates (1):
- Socs3 (suppressor of cytokine signaling 3): PMID 22199232
